Caption: A proposed model of the EEDK-induced cell death pathway. EEDK could activate the PDGFR-Rac-JNK signaling axis. In cancerous cells, which have high basal JNK activity, enhanced JNK activity exceeds a normal range of JNK activation, leading to JNK-AP-1/p53 mediated cell death. However, the same amount of EEDK is not sufficient to exceed the normal range of JNK activity in normal cells, which has low basal JNK activation, resulting in cell proliferation. Besides, EEDK could suppress Wnt/β-catenin pathway by promoting βTrCP expression and intracellular Ca2+ concentration. This figure was created using BioRender (https://biorender.com/).
Paper: Anti-cancer potential of persimmon (Diospyros kaki) leaves via the PDGFR-Rac-JNK pathway. Heon-Su Kim, et al. Sci Rep. 2020;10:18119. PMC7581826, F8
Pathway figure: Proposed model of the EEDK-induced cell death pathway
